Organism: Mus musculus

Ligands in cell-cell communication lists:
1. Il18 (Interleukin-18): listed by Baccin 2020, Cain 2020, CellTalkDB, ConnectomeDB2025, Ding 2016, NicheNet v1, OmniPath ligrecextra, Skelly 2018, Yuzwa 2016; inferred from the human pair; stimulation; Interleukin; secreted ligand; curators' verdict: correct; PMID 27881706, 25500532, 9792649
2. App (Amyloid-beta precursor protein): listed by NicheNet v1; predicted

Receptor: Il18rap
Protein name: Interleukin-18 receptor accessory protein